Pancuronium
Canis lupus familiaris, Comparative Toxicogenomics Database, MeSH D010197

Effects on cell and tissue processes:
- Pancuronium affects the reaction [Diazepam promotes the reaction [Fentanyl results in decreased regulation of blood pressure]], in Cardiovascular System (PMID 947501)
- Pancuronium results in increased regulation of blood pressure, in Arteries (PMID 7188662)
- Pancuronium affects the reaction [Diazepam inhibits the reaction [Fentanyl results in decreased regulation of heart rate]], in Cardiovascular System (PMID 947501)
- Pancuronium results in increased regulation of heart rate, in Heart (PMID 6135434, 7188662)
